Reaction: NADP+ + (3R)-3-Hydroxyacyl-[acyl-carrier protein] <-> H+ + NADPH + 3-Oxoacyl-[acyl-carrier protein] (SABIO-RK)